NBPF11 (Homo sapiens): relations recorded in Comparative Toxicogenomics Database
Pathway Commons computed the links between genes from records about chemicals. Many just mean that two genes share a chemical or a treatment in the cited papers.

NBPF11 has its expression controlled by INS [PMID 28628672].
NBPF11 is affected by 3-isobutyl-1-methyl-7H-xanthine [PMID 28628672]; CGP 52608 [PMID 28238834]; N(alpha)-methyl-L-tryptophan [PMID 31054353]; aristolochic acid A [PMID 33212167]; benzo[a]pyrene diol epoxide I [PMID 19150397]; bisphenol A [PMID 28628672]; coumestrol [PMID 19167446]; crotonaldehyde [PMID 20471460]; dexamethasone [PMID 28628672]; indometacin [PMID 28628672]; ozone [PMID 35430440]; pesticide [PMID 27406225]; sunitinib [PMID 31533062].
NBPF11 is in a complex with RORA.